Pathway: pyridoxal 5'-phosphate salvage
Organism: Leptospira interrogans serogroup Icterohaemorrhagiae serovar Lai (strain 56601)

Class: Cofactor metabolism

Sub-pathway: pyridoxal 5'-phosphate from pyridoxamine 5'-phosphate
Step 1 of 1: Pyridoxine/pyridoxamine 5'-phosphate oxidase, gene pdxH (LA_1166), UniProt Q8F6Y3, EC 1.4.3.5
  pyridoxamine 5'-phosphate + O2 + H2O = pyridoxal 5'-phosphate + H2O2 + NH4(+) [RHEA:15817]
  pyridoxine 5'-phosphate + O2 = pyridoxal 5'-phosphate + H2O2 [RHEA:15149]
  Cofactors: FMN
  Function: Catalyzes the oxidation of either pyridoxine 5'-phosphate (PNP) or pyridoxamine 5'-phosphate (PMP) into pyridoxal 5'-phosphate (PLP).
  Evidence for the pathway: by sequence model

Sub-pathway: pyridoxal 5'-phosphate from pyridoxine 5'-phosphate
Step 1 of 1: Pyridoxine/pyridoxamine 5'-phosphate oxidase, gene pdxH (LA_1166), UniProt Q8F6Y3, EC 1.4.3.5
  pyridoxamine 5'-phosphate + O2 + H2O = pyridoxal 5'-phosphate + H2O2 + NH4(+) [RHEA:15817]
  pyridoxine 5'-phosphate + O2 = pyridoxal 5'-phosphate + H2O2 [RHEA:15149]
  Cofactors: FMN
  Evidence for the pathway: by sequence model
